# THPO-MPL-GRB2-SOS1 complex

Organism: Homo sapiens

## Subunits
Thrombopoietin (THPO, UniProt P40225). Lineage-specific cytokine affecting the proliferation and maturation of megakaryocytes from their committed progenitor cells. It acts at a late stage of megakaryocyte development. It may be the major physiological regulator of circulating platelets.
Thrombopoietin receptor (MPL, UniProt P40238). Receptor for thrombopoietin that acts as a primary regulator of megakaryopoiesis and platelet production. May represent a regulatory molecule specific for TPO-R-dependent immune responses.
Growth factor receptor-bound protein 2 (GRB2, UniProt P62993). Isoform GRB3-3 does not bind to phosphorylated epidermal growth factor receptor (EGFR) but inhibits EGF-induced transactivation of a RAS-responsive element. Isoform GRB3-3 acts as a dominant negative protein over GRB2 and by suppressing proliferative signals, may trigger active programmed cell death
Son of sevenless homolog 1 (SOS1, UniProt Q07889). Promotes the exchange of Ras-bound GDP by GTP

## Reactions it takes part in
Thrombopoietin (THPO) + Thrombopoietin receptor (MPL) => THPO-MPL-GRB2-SOS1 complex
Growth factor receptor-bound protein 2 => THPO-MPL-GRB2-SOS1 complex
Son of sevenless homolog 1 => THPO-MPL-GRB2-SOS1 complex
THPO-MPL-GRB2-SOS1 complex + GRB2-SHC1-SOS1 complex + Guanosine triphosphate => Guanosine diphosphate + p